Reaction: 5,6-dihydroxyindole [side 1] = 5,6-dihydroxyindole [side 2]
Mass and charge balanced. Transport between compartments.
Compounds:
- 5,6-dihydroxyindole (MNXM730705; chebi:27404), C8H7NO2, charge 0, SMILES OC1=C(O)C=C2NC=CC2=C1

The same reaction in each source database:
- BiGG: Dopaminochrome [model boundary] = Dopaminochrome [cytosol]

Names: DM CE4888

Source identifiers: BiGG DM_CE4888_c
MetaNetX MNXR155888
